Drug: Betaine (JAN)
KEGG drug D07523
Also called: Cystadane (TN)

Properties:
* Formula: C5H11NO2
* Exact mass: 117.0790
* Mol weight: 117.15

Efficacy:
* Antihomocystinuria

Diseases:
* Homocystinuria

Classification:
* Anatomical Therapeutic Chemical (ATC) classification > A ALIMENTARY TRACT AND METABOLISM > A16 OTHER ALIMENTARY TRACT AND METABOLISM PRODUCTS > A16A OTHER ALIMENTARY TRACT AND METABOLISM PRODUCTS > A16AA Amino acids and derivatives > A16AA06 Betaine
* USP drug classification > Genetic, Enzyme, or Protein Disorder: Replacement, Modifiers, Treatment > Betaine
* Therapeutic category of drugs in Japan > 3  Agents affecting metabolism > 39  Other agents affecting metabolism > 399  Miscellaneous > 3999  Others
* Risk category of Japanese OTC drugs > Third-class OTC drugs > Inorganic and organic chemicals > Betaine
* New drug approvals in Europe [br08329.html] > European public assessment reports (EPAR) authorised medicine
* New drug approvals in Japan [br08318.html] > Drugs with new active ingredients
* New drug approvals in the USA, Europe and Japan [br08328.html] > Approval dates by FDA, EMA and PMDA

Comment:
* Same as: C00719
* Therapeutic category: 3999
* ATC code: A16AA06
* Chemical structure group: DG00145
* Product (DG00145): D07523<JP/US>

Cross-references:
* CAS: 107-43-7
* PubChem: 51091846
* PDB-CCD: BET[PDBj]
* LigandBox: D07523
* NIKKAJI: J5.058J
